# HutC regulon

Organism: Yersinia pestis KIM
Source: RegPrecise 3
Regulator type: Transcription factor
Regulation mode: repressor
Size: 7 genes in 4 operons
Method: comparative genomics reconstruction; positions are relative to the first gene's start codon

Regulated operons:
- hutU-hutH. Site: GTACTTGTCTATACAAGTAT at -72 (score 5.9). Genes: hutU (y4038): Urocanate hydratase (EC 4.2.1.49); hutH (y4037): Histidine ammonia-lyase (EC 4.3.1.3).
- hutF-hutD. Site: GTATATGTATATACAAGTAA at -33 (score 5.8). Genes: hutF (y2338): Formiminoglutamic iminohydrolase (EC 3.5.3.13); hutD (y2337): Conserved hypothetical protein related to histidine degradation.
- hutI-hutG. Site: ATGATTGTATATACAAGTTG at -113 (score 5.9). Genes: hutI (y2340): Imidazolonepropionase (EC 3.5.2.7); hutG (y2341): N-formylglutamate deformylase (EC 3.5.1.68).
- hutC. Site: TTACTTGTATATACATATAC at -80 (score 5.8). Genes: hutC (y2339): Histidine utilization repressor, GntR family.

Biological process: Histidine utilization
Effector: cis-Urocanic acid
Regulator family: GntR/Others
Regulator locus tag: y2339
Regulog: HutC - Enterobacteriales
